Galnt10 (MGI:MGI:1890480)
GO-CAM causal activity model. Organism: Mus musculus.

Annotated activities:
- Galnt10 acts causally upstream of or within protein O-linked glycosylation [PMID 11278534]
- Galnt10 has polypeptide N-acetylgalactosaminyltransferase activity [PMID 11278534]